Relations of Homo sapiens D-Tagatose 1-phosphate in Recon X, through Pathway Commons
These relations were computed from reaction records, so a cited paper may support only one of the underlying steps.

D-Tagatose 1-phosphate is produced from D-glyceraldehyde [PMID 2996495, 6284103, 6298387]; D-tagatose [PMID 2996495, 6284103, 6298387]; glycerone phosphate(2-) [PMID 2996495, 6284103, 6298387].
D-Tagatose 1-phosphate is used to produce D-glyceraldehyde [PMID 2996495, 6284103, 6298387]; glycerone phosphate(2-) [PMID 2996495, 6284103, 6298387].